EC 1.14.13.122: chlorophyllide-a oxygenase (BRENDA) (part 1 of 2)
Synonyms: CAO, CAO1, Cao2, chlorophyll a oxygenase, chlorophyll a oxygenase/chlorophyll b synthase, chlorophyllide a oxygenase, fch2
BRENDA pathways: chlorophyll metabolism
KEGG pathways: Biosynthesis of secondary metabolites; Porphyrin metabolism
MetaCyc pathways: chlorophyll cycle

Protein:
- Arabidopsis thaliana, Nicotiana tabacum, Chlamydomonas reinhardtii, Chlamydomonas reinhardtii cw15, Zea mays, Prochlorothrix hollandica, Prochlorococcus marinus, Cistus creticus, Acaryochloris marina, Micromonas pusilla [Pattanayak 2005, Eggink 2004, Porra 1994, Hirashima 2006, Harper 2004, Yamasato 2005, Tanaka 2001, Satoh 2006, Nakagawara 2007, Yamasato 2008, Sakuraba 2007, Philippar 2007, Munne-Bosch 2009, Tsuchiya 2012a, Kunugi 2013, Tsuchiya 2012b, Biswal 2012]
- ecotype Columbia; Arabidopsis thaliana [Tanaka 2005]
- gene CAO; Arabidopsis thaliana [Reinbothe 2006]
- gene CAO-09; Oryza sativa [Morita 2005]
- genes CAO1 and CAO2 positioned in tandem; Oryza sativa [Lee 2005]
- single-copy CAO gene; Prochlorothrix hollandica [Nagata 2004]
- wild ecotype Columbia and chlorina1-1 mutant (lacking the chlorophyllide a oxigenase); Arabidopsis thaliana [Sakuraba 2009]
- wild-type, chlorina1-1 mutant (lacking the endogenous chlorophyllide a oxigenase), and clpC1-mutant (deficient in the subunit of the chloroplast Clp protease, acting as a molecular chaperone recognizing the protease substrate sequence), transgenic plants overexpressing a chimeric protein consisting of the A (destabilized enzyme in the presence of chlorophyll b) and B domains of the enzyme and green fluorescent protein (GFP), seeds mutagenized by ethyl methane sulfonate, screened for GFP fluorescence; Arabidopsis thaliana [Kanematsu 2008]
- A0A3L6GA89; Zea mays [Li 2021]
- CAO (Q8S7E1) (CAO1); Oryza sativa Japonica Group [Yang 2016]
- CAO (Q9MBA1); Arabidopsis thaliana [Oster 2000]
- CAO (Q9MBA1) (gene CAO); Arabidopsis thaliana [Espineda 1999]
- CAO (Q9MBA1) (single-copy CAO gene); Arabidopsis thaliana [Nagata 2004]
- CAO (Q9XJ38) (fragment containing the CAO gene); Dunaliella salina [Masuda 2003]
- CAO (Q9ZWM5); Chlamydomonas reinhardtii, Chlamydomonas reinhardtii 5D [Tanaka 1998]
- fch2 (I1X0L7) (cultivars Tron, Bonus, and Donaria); Hordeum vulgare [Mueller 2012]
- PTC52 (Q8W496); Arabidopsis thaliana [Reinbothe 2019]

Reaction and mechanism:
- chlorophyllide a + 2 O2 + 2 NADPH + 2 H+ = chlorophyllide b + 3 H2O + 2 NADP+ (reaction mechanism); Chlamydomonas reinhardtii [Tanaka 1998]
- chlorophyllide a + 2 O2 + 2 NADPH + 2 H+ = chlorophyllide b + 3 H2O + 2 NADP+ (reaction mechanism, mechanism of 7-formyl group formation); Zea mays [Porra 1994]
- chlorophyllide a + 2 O2 + 2 NADPH + 2 H+ = chlorophyllide b + 3 H2O + 2 NADP+ (reaction mechanism, the catalytic site harbors a stable radical formed by Tyr422 which is involved in the catalytic reaction); Chlamydomonas reinhardtii [Eggink 2004]
- chlorophyllide a + 2 O2 + 2 NADPH + 2 H+ = chlorophyllide b + 3 H2O + 2 NADP+ (reaction mechanism, the catalytic site harbors a stable radical formed by Tyr518 which is involved in the catalytic reaction); Arabidopsis thaliana [Eggink 2004]
- chlorophyllide a + 2 O2 + 2 NADPH + 2 H+ = chlorophyllide b + 3 H2O + 2 NADP+ (reaction mechanism, the enzyme C-terminal C domain is sufficient for catalytic activity); Arabidopsis thaliana [Nagata 2004]
- chlorophyllide a + O2 + NADPH + H+ = 71-hydroxychlorophyllide a + H2O + NADP+ (reaction mechanism); Zea mays, Chlamydomonas reinhardtii [Porra 1994, Tanaka 1998]
- chlorophyllide a + O2 + NADPH + H+ = 71-hydroxychlorophyllide a + H2O + NADP+ (reaction mechanism, the catalytic site harbors a stable radical formed by Tyr422 which is involved in the catalytic reaction); Chlamydomonas reinhardtii [Eggink 2004]
- chlorophyllide a + O2 + NADPH + H+ = 71-hydroxychlorophyllide a + H2O + NADP+ (reaction mechanism, the catalytic site harbors a stable radical formed by Tyr518 which is involved in the catalytic reaction); Arabidopsis thaliana [Eggink 2004]
- chlorophyllide a + O2 + NADPH + H+ = 71-hydroxychlorophyllide a + H2O + NADP+ (reaction mechanism, the enzyme C-terminal C domain is sufficient for catalytic activity); Arabidopsis thaliana [Nagata 2004]

Natural substrates and products:
- N-terminal domain (A-domain) of enzyme is essential for the regulatory mechanism of the enzyme; Arabidopsis thaliana [Sakuraba 2009]
- a chloroplast Clp protease is involved in regulating chlorophyll b biosynthesis through the destabilization of chlorophyllide a oxygenase in response to the accumulation of chlorophyll b; Prochlorothrix hollandica [Nakagawara 2007]
- chlorophyll antenna size adjustments by irradiance involve coordinate regulation of CAO and Lhcb gene expression, cytosolic signal transduction pathway for rapid enzyme regulation/short term photoacclimation involves phospholipase C activity, mechanism, the redox state of the plastoquinone pool is also involved in enzyme regulation via the long term photoacclimation, mechanism of photoacclimation, overview; Dunaliella salina [Masuda 2003]
- chlorophyll b is required for assembly of the light-harvesting complexes; Chlamydomonas reinhardtii, Arabidopsis thaliana, Chlamydomonas reinhardtii cw15 [Eggink 2004]
- chlorophyll b production is important for plants to adapt to varying light environments; Chlamydomonas reinhardtii, Chlamydomonas reinhardtii 5D [Tanaka 1998]
- chlorophyll b synthesis by the enzyme is a key regulatory step in the control of antenna size, changing the antenna size of photosystems allows plants to acclimate to variations in light intensity for efficient photosynthesis creating a protective strategy to minimize photodamage, the chlorophyll b feedback regulates enzyme accumulation via the N-terminal domain A; Arabidopsis thaliana [Yamasato 2005]
- chlorophyll b synthesis is involved in regulation of photosystem II antenna size via chlorophyll b content in the light-harvesting complex II; Arabidopsis thaliana [Tanaka 2001]
- enzyme mRNA and protein levels correlate with the chlorophyll a/b ratio, enzyme expression is regulated by irradiation, enzyme activity in required for enlargment of light harvesting complex II during photoacclimation; Arabidopsis thaliana [Harper 2004]
- isozyme CAO1 is important in chlorophyll b biosynthesis; Oryza sativa [Lee 2005]
- key enzyme for chlorophyll b biosynthesis; Arabidopsis thaliana [Oster 2000]
- land plants change the compositions of light-harvesting complexes and chlorophyll a/b ratios in response to the variable light environments which they encounter, and the enzyme is part of the regulatory mechanism, overview; Arabidopsis thaliana [Tanaka 2005]
- pathway validation; Zea mays [Porra 1994]
- the enzyme is involved in antenna pigment synthesis required for light-harvesting complex II and photosynthetic growth, chlorophyll b has a regulatory role in pigment shuffling of antenna systems, overview; Arabidopsis thaliana [Hirashima 2006]
- the enzyme is involved in antenna pigment synthesis required for light-harvesting complexe II and photosynthetic growth, chlorophyll b has a regulatory role in pigment shuffling of antenna systems, overview; Prochlorothrix hollandica [Hirashima 2006]
- the enzyme is involved in light-dependent regulation of chlorophyll b biosynthesis which is related to the cab gene expression, chlorophyllide b is bound to the light harvesting complex II in vivo; Arabidopsis thaliana [Pattanayak 2005]
- the enzyme is involved in light-dependent regulation of chlorophyll b biosynthesis, chlorophyllide b is bound to the light harvesting complex II in vivo; Nicotiana tabacum [Pattanayak 2005]
- the enzyme is part of a separate translocon complex involved in the regulated import and stabilization of the chlorophyllide b-binding light-harvesting proteins Lhcb1, of LHCII, and Lhcb4, of CP29, in chlorplasts; Arabidopsis thaliana [Reinbothe 2006]
- the enzyme is responsible for synthesis of chlorophyllide b which is a photosynthetic antenna pigment required for regulation of antenna size, overview; Arabidopsis thaliana [Nagata 2004]
- 7-hydroxychlorophyllide a + O2 + NADPH -> chlorophyllide b + H2O + NADP+; Nicotiana tabacum, Arabidopsis thaliana, Chlamydomonas reinhardtii, Chlamydomonas reinhardtii cw15, Zea mays, Prochlorothrix hollandica, Chlamydomonas reinhardtii 5D [Pattanayak 2005, Eggink 2004, Porra 1994, Hirashima 2006, Tanaka 2005, Oster 2000, Tanaka 2001, Nagata 2004, Tanaka 1998]
- 71-hydroxychlorophyllide a + O2 + NADPH + H+ -> chlorophyllide b + 2 H2O + NADP+ (second half-reaction); Zea mays [Li 2021]
- chlorophyllide a + 2 O2 + 2 NADPH + 2 H+ -> chlorophyllide b + 3 H2O + 2 NADP+; Oryza sativa Japonica Group [Yang 2016]
- chlorophyllide a + 2 O2 + 2 NADPH + 2 H+ -> chlorophyllide b + 3 H2O + 2 NADP+ (overall reaction); Zea mays [Li 2021]
- chlorophyllide a + O2 + NADPH + H+ -> 7-hydroxychlorophyllide a + H2O + NADP+; Nicotiana tabacum, Arabidopsis thaliana, Chlamydomonas reinhardtii, Chlamydomonas reinhardtii cw15, Zea mays, Prochlorothrix hollandica, Chlamydomonas reinhardtii 5D [Pattanayak 2005, Eggink 2004, Porra 1994, Hirashima 2006, Tanaka 2005, Oster 2000, Tanaka 2001, Nagata 2004, Tanaka 1998]
- chlorophyllide a + O2 + NADPH + H+ -> 71-hydroxychlorophyllide a + H2O + NADP+ (first half-reaction); Zea mays [Li 2021]
- chlorophyllide a + O2 + NADPH + H+ -> chlorophyllide b + 2 H2O + NADP+ (chlorophyll a precursor; product: immediately converted to chlorophyll b by chlorophyll synthase, the chlorophyllide a oxygenase activity is regulated at the level of protein stability via a feedback mechanism through chlorophyll b); Arabidopsis thaliana [Sakuraba 2009]
- chlorophyllide a + O2 + NADPH + H+ -> chlorophyllide b + H2O + NADP+; Oryza sativa, Acaryochloris marina, Micromonas pusilla, Hordeum vulgare, Prochlorothrix hollandica, Arabidopsis thaliana [Lee 2005, Tsuchiya 2012a, Kunugi 2013, Mueller 2012, Tsuchiya 2012b, Biswal 2012]
- chlorophyllide a + O2 + NADPH + H+ -> chlorophyllide b + H2O + NADP+ (intermediate 7-hydroxymetyl(ide) chlorophyll a); Arabidopsis thaliana [Kanematsu 2008]
- chlorophyllide d + O2 + NADPH + H+ -> [7-formyl]-chlorophyllide d + H2O + NADP+; Prochlorothrix hollandica [Tsuchiya 2012b]

Substrates and products:
- expression analysis and chlorophyll a/b ratios under various light conditions; Arabidopsis thaliana [Tanaka 2005]
- reaction mechanism of the two-step reaction, no activity with chlorophyll a or protochlorophyllide a; Arabidopsis thaliana [Oster 2000]
- 7-hydroxychlorophyllide a + O2 + NADPH -> chlorophyllide b + H2O + NADP+; Arabidopsis thaliana [Reinbothe 2006]
- 7-hydroxychlorophyllide a + O2 + NADPH -> chlorophyllide b + H2O + NADP+ (product: product identification); Zea mays, Arabidopsis thaliana [Porra 1994, Oster 2000]
- chlorophyllide a + 2 O2 + 2 NADPH + 2 H+ -> chlorophyllide b + 3 H2O + 2 NADP+; Arabidopsis thaliana [Reinbothe 2019]
- chlorophyllide a + O2 + NADPH + H+ -> 7-hydroxychlorophyllide a + H2O + NADP+; Arabidopsis thaliana [Reinbothe 2006]
- chlorophyllide a + O2 + NADPH + H+ -> 7-hydroxychlorophyllide a + H2O + NADP+ (product: product identification); Zea mays, Arabidopsis thaliana [Porra 1994, Oster 2000]
- chlorophyllide a + O2 + NADPH + H+ -> chlorophyllide b + H2O + NADP+; Arabidopsis thaliana [Espineda 1999]
- protochlorophyllide a + O2 + NADPH -> 7-hydroxychlorophyllide a + H2O + NADP+ (low activity); Arabidopsis thaliana [Reinbothe 2006]
- Zn-7-hydroxy-Pheide a + O2 + NADPH -> ZnPheide b + H2O + NADP+ (product: product identification); Arabidopsis thaliana [Oster 2000]
- ZnPheide a + O2 + NADPH -> Zn-7-hydroxy-Pheide a + H2O + NADP+ (product: product identification); Arabidopsis thaliana [Oster 2000]

Cofactors:
- NADPH; Nicotiana tabacum, Arabidopsis thaliana, Chlamydomonas reinhardtii, Zea mays, Prochlorothrix hollandica, Oryza sativa, Acaryochloris marina, Micromonas pusilla, Hordeum vulgare, Oryza sativa Japonica Group [Pattanayak 2005, Eggink 2004, Porra 1994, Hirashima 2006, Tanaka 2005, Oster 2000, Tanaka 2001, Lee 2005, Nagata 2004, Tanaka 1998, Espineda 1999, Tsuchiya 2012a, Kunugi 2013, Mueller 2012, Tsuchiya 2012b, Biswal 2012, Yang 2016, Li 2021]
- NADPH (using a ferredoxin-NADPH reduction system in activity assays); Arabidopsis thaliana [Reinbothe 2006]

Metals and ions:
- Fe2+ (the enzyme contains a [2Fe-2S] Rieske cluster); Arabidopsis thaliana [Reinbothe 2006]
- Fe2+ (the enzyme contains a [2Fe-2S] Rieske cluster and a mononuclear iron-binding site at the C-terminal C domain, required for activity); Arabidopsis thaliana [Nagata 2004]
- Fe2+ (the enzyme contains a [2Fe-2S] Rieske cluster and a mononuclear iron-binding site, required for activity); Prochlorothrix hollandica [Nagata 2004]
- Fe2+ (the enzyme contains a [2Fe-2S] Rieske cluster and a mononuclear non-hem iron-binding site); Chlamydomonas reinhardtii, Arabidopsis thaliana [Eggink 2004]
- Fe2+ (the enzyme contains a [2Fe-2S] Rieske cluster and a non-hem mononuclear iron-binding site, required for activity); Oryza sativa [Lee 2005]
- Fe2+ (the enzyme might contain a [2Fe-2S] Rieske cluster); Chlamydomonas reinhardtii [Tanaka 1998]
- Fe2+ (the enzyme might contain a [2Fe-2S] Rieske cluster and a mononuclear iron-binding site, required for activity); Oryza sativa [Morita 2005]
- Iron (the enzyme contains both Rieske and mononuclear iron-binding motifs. Ferredoxin reduces the Rieske center in subunit CAO1, which transfers electron to the mononuclear iron in subunit CAO2 where chlorophyll b is synthesized); Micromonas pusilla [Kunugi 2013]

Activators (+):
- enzyme expression is regulated by irradiation, mechanism of long term and short term photoacclimation, determination of the redox state of the plastoquinone pool influencing the enzyme activity; Dunaliella salina [Masuda 2003]
- gene CAO1 is induced by light, gene CAO2 is down-regulated after exposure to light; Oryza sativa [Lee 2005]
- the enzyme expression is light inducible; Arabidopsis thaliana [Espineda 1999]

Inhibitors (-):
- enzyme expression is reduced under dim-light conditions; Arabidopsis thaliana [Espineda 1999]
- enzyme expression is regulated by irradiation and is reduced with increasing light intensity; Arabidopsis thaliana [Harper 2004]
- enzyme expression is regulated by irradiation, mechanism of long term and short term photoacclimation, determination of the redox state of the plastoquinone pool influencing the enzyme activity, phospholipase C antagonists inhibit CAO induction; Dunaliella salina [Masuda 2003]
- gene CAO1 expression is reduced in the dark, while expression of gene CAO2 is induced; Oryza sativa [Lee 2005]
- the chlorophyll b feedback regulates enzyme accumulation via the N-terminal domain A; Arabidopsis thaliana [Yamasato 2005]
- the enzyme activity is light-regulated, increased activity at low light, reduced at high light; Arabidopsis thaliana [Pattanayak 2005]

KM:
- kinetics of photoacclimation; Dunaliella salina [Masuda 2003]

Specific activity:
- chlorophyll a nd chlorophyll b contents in wild-type and mutants plants; Oryza sativa [Morita 2005]
- expression analysis and chlorophyll a/b ratios under various light conditions; Arabidopsis thaliana [Tanaka 2005]
- the assay is performed in darkness; Arabidopsis thaliana [Reinbothe 2006]

Function:
- malfunction (rice mutant pale green leaf (pgl) exhibits a lower chlorophyll content with a reduced and disorderly thylakoid ultrastructure, which decreases the photosynthesis rate and results in reduced grain yield and quality compared to the wild-type. In addition, mutant pgl exhibits premature senescence in both natural and dark-induced conditions and more severe chlorophyll degradation and reactive oxygen species accumulation than does the wild-type. Mutant pgl is sensitive to heat stress. The pgl plants exhibit a pale-green leaf in the paddy field and present a severe withered phenotype in the leaf tip); Oryza sativa Japonica Group [Yang 2016]
- malfunction (the yellow-green leaf (ygl) mutant phenotype is caused by mutation of the gene which encodes a chlorophyll a oxygenase in maize (ZmCAO1). A 51 bp Popin transposon insertion in ZmCAO1 strongly disrupts its transcription. Reduced enzyme activity of ZmCAO1 leads to reduced concentrations of chlorophyll a and chlorophyll b, resulting in the yellow-green leaf phenotype of the ygl mutant. The net photosynthetic rate, stomatal conductance, and transpiration rate are decreased in the ygl mutant, while concentrations of delta-aminolevulinic acid (ALA), porphobilinogen (PBG) and protochlorophyllide (Pchlide) are increased. In addition, a ZmCAO1 mutation results in downregulation of key photosynthetic genes, limits photosynthetic assimilation, and reduces plant height, ear size, kernel weight, and grain yield. Furthermore, the zmcao1 mutant shows enhanced reactive oxygen species production leading to sensitivity to waterlogging. Pleiotropy of ZmCAO1 function in photosynthesis, grain yield, and waterlogging tolerance in maize); Zea mays [Li 2021]
- metabolism (the enzyme CAO plays a role in chlorophyll biosynthesis); Zea mays [Li 2021]
- metabolism (the enzyme is responsible for chlorophyll b biosynthesis); Prochlorothrix hollandica [Tsuchiya 2012b]
- physiological function (PGL, encoding chlorophyllide a oxygenase 1, impacts leaf senescence and indirectly affects grain yield and quality in rice. The enzyme is required for the light-dependent Chl synthesis during greening of etiolated plants. PGL might also affects the ROS scavenging system under low light); Oryza sativa Japonica Group [Yang 2016]
- physiological function (chlorophylls function in photosynthesis and are critical to plant developmental processes and responses to environmental stimuli. Chlorophyll b is synthesized from chlorophyll a by chlorophyll a oxygenase (CAO). Chlorophyll a oxygenase 1 gene ZmCAO1 contributes to grain yield and waterlogging tolerance in maize, and the corresponding YGL gene is associated with the development of ear traits and grain yield. ZmCAO1 is involved in the regulation of photosystem, light-harvesting, and the development of endosperm and embryo, large set of genes is involved in photosynthesis and development of kernels); Zea mays [Li 2021]
- physiological function (enzyme overexpression results in increased chlorophyll b synthesis and a decreased chlorophyll a/b ratio in low light-grown as well as high light-grown tobacco plants. This effect, however, is more pronounced in high light. Enzyme overexpression affects the chlorophyll biosynthetic flux by modulating the gene and protein expression of several other chlorophyll biosynthetic pathway enzymes (i.e. Mg-protoporphyrin IX:S-adenosyl-Met methyltransferase)); Arabidopsis thaliana [Biswal 2012]

Expression:
- up-regulated (PGL, encoding chlorophyllide a oxygenase 1, is induced in the light-dependent chlorophyll synthesis process); Oryza sativa Japonica Group [Yang 2016]

Localisation:
- the enzyme is part of a separate translocon complex in chlorplasts; Arabidopsis thaliana [Reinbothe 2006]
- chloroplast; Arabidopsis thaliana, Zea mays [Hirashima 2006, Harper 2004, Tanaka 2001, Nagata 2004, Espineda 1999, Li 2021]
- chloroplast (envelope inner membrane); Arabidopsis thaliana [Eggink 2004]
- chloroplast (envelope inner membrane, in light and dark grown cells); Chlamydomonas reinhardtii [Eggink 2004]
- chloroplast (envelope inner membrane, the N-terminal 56 amino acid residues contain a transit peptide sequence); Arabidopsis thaliana [Yamasato 2005]
- chloroplast (enzyme and outer envelope solute-channel protein of 16 kDa are dispensable for chloroplast biogenesis and play no central role in the import of pre-protochlorophyllide oxidoreductase A in vivo and in vitro); Arabidopsis thaliana [Philippar 2007]
- chloroplast (intrinsic in inner envelope and thylakoid membrane); Arabidopsis thaliana [Reinbothe 2006]
- chloroplast (mutant fusion enzyme signal patterns in chloroplasts, fusion enzyme signal only in vacuolated chloroplasts (abnormally developed, no organized thylakoid membranes and chlorophylls) within variegated leaf sectors (group IV mutants - defect in chloroplast development)); Arabidopsis thaliana [Kanematsu 2008]
- chloroplast (the chloroplast localization signal of OsCAO1 likely exists in the N-terminus); Oryza sativa Japonica Group [Yang 2016]
- inner plastid envelope; Arabidopsis thaliana [Reinbothe 2019]
- plasma membrane (only fusion enzyme localization (group VII mutant - defect in cellular trafficking of chloroplast proteins)); Arabidopsis thaliana [Kanematsu 2008]
- thylakoid membrane; Nicotiana tabacum, Arabidopsis thaliana [Pattanayak 2005, Eggink 2004, Hirashima 2006, Yamasato 2005, Tanaka 2001, Reinbothe 2006]
- thylakoid membrane (only in light grown cells); Chlamydomonas reinhardtii [Eggink 2004]
- thylakoid membrane (the enzyme is localized in the light-harvesting complexes); Arabidopsis thaliana [Espineda 1999]

Source tissue:
- CAO1 is expressed in photosynthetic tissue; Oryza sativa [Lee 2005]
- no enzyme expression in roots; Oryza sativa [Morita 2005]
- wild-type enzyme expression begins in de-etiolation phase; Arabidopsis thaliana [Tanaka 2001]
- chlorenchyma (PGL, encoding chlorophyllide a oxygenase 1, is mainly expressed in the chlorenchyma); Oryza sativa Japonica Group [Yang 2016]
- culm; Oryza sativa Japonica Group [Yang 2016]
- epidermal cell (small young cells adjacent to the epidermis cells with less frequent fusion enzyme signal (group III mutants), fusion enzyme signals only in small young cells adjacent to the epidermis cells (group V mutants - impaired chloroplast development with less chlorophyll)); Arabidopsis thaliana [Kanematsu 2008]
- glume (low enzyme expression); Oryza sativa [Morita 2005]
- guard cell (cotyledons, uniform distribution of the fusion enzyme signal within the chloroplast (group 1 mutants - defects in specific steps of the chlorophyllide a enzyme regulation), punctate fusion enzyme signal (group II mutants - defect in chloroplast proteases), fusion enzyme signal only in guard cells (group VI mutants - slight inhibition of enzyme degradation or slightly enhanced enzyme synthesis)); Arabidopsis thaliana [Kanematsu 2008]
- leaf; Nicotiana tabacum, Arabidopsis thaliana, Cistus creticus, Zea mays [Pattanayak 2005, Hirashima 2006, Harper 2004, Nagata 2004, Munne-Bosch 2009, Li 2021]
- leaf (chloroplasts of mesophyll and guard cells in cotyledons); Arabidopsis thaliana [Kanematsu 2008]
- leaf (etiolated, greening); Zea mays [Porra 1994]
- leaf (high enzyme expression); Oryza sativa [Morita 2005]
- leaf (low activity in etiolated leaves, higher activity in green mature leaves); Arabidopsis thaliana [Tanaka 2001]
- leaf (primary); Arabidopsis thaliana [Eggink 2004]
- leaf blade; Oryza sativa Japonica Group [Yang 2016]
- leaf sheath; Oryza sativa Japonica Group [Yang 2016]
- mesophyll (cotyledons, uniform distribution of the fusion enzyme signal within the chloroplast (group I mutants - defects in specific steps of the chlorophyllide a enzyme regulation), punctate fusion enzyme signal (group II mutants - defect in chloroplast proteases), fusion enzyme signal dispersed within chloroplasts and at the same time high-intensity signals localized in confined areas within chloroplasts (group III mutants)); Arabidopsis thaliana [Kanematsu 2008]
- panicle; Oryza sativa Japonica Group [Yang 2016]
- root (very low enzyme content); Oryza sativa Japonica Group [Yang 2016]
- seedling; Arabidopsis thaliana, Zea mays [Yamasato 2008, Li 2021]
- shoot (etiolated, high enzyme expression); Oryza sativa [Morita 2005]

References:
[Pattanayak 2005] Pattanayak, G.K.; Biswal, A.K.; Reddy, V.S.; Tripathy, B.C. Light-dependent regulation of chlorophyll b biosynthesis in chlorophyllide a oxygenase overexpressing tobacco plants (2005), Biochem. Biophys. Res. Commun., 326, 466-471.
[Eggink 2004] Eggink, L.L.; LoBrutto, R.; Brune, D.C.; Brusslan, J.; Yamasato, A.; Tanaka, A.; Hoober, J.K. Synthesis of chlorophyll b: localization of chlorophyllide a oxygenase and discovery of a stable radical in the catalytic subunit (2004), BMC Plant Biol., 4, 5.
[Morita 2005] Morita, R.; Kusaba, M.; Yamaguchi, H.; Amano, E.; Miyao, A.; Hirochika, H.; Nishimura, M. Characterization of chlorophyllide a oxygenase (CAO) in rice (2005), Breed. Sci., 55, 361-364.
[Porra 1994] Porra, R.J.; Schäfer, W.; Cmiel, E.; Katheder, I.; Scheer, H. The derivation of the formylgroup oxygen of chlorophyll b in higher plants from molecular oxygen. Achievement of high enrichment of the 7-formyl group oxygen from 18O2 in greening maize leaves (1994), Eur. J. Biochem., 219, 671-679.
[Hirashima 2006] Hirashima, M.; Satoh, S.; Tanaka, R.; Tanaka, A. Pigment shuffling in antenna systems achieved by expressing prokaryotic chlorophyllide a oxygenase in Arabidopsis (2006), J. Biol. Chem., 281, 15385-15393.
[Harper 2004] Harper, A.L.; von Gesjen, S.E.; Linford, A.S.; Peterson, M.P.; Faircloth, R.S.; Thissen, M.M.; Brusslan, J.A. Chlorophyllide a oxygenase mRNA and protein levels correlate with the chlorophyll a/b ratio in Arabidopsis thaliana (2004), Photosynth. Res., 79, 149-159.
[Tanaka 2005] Tanaka, R.; Tanaka, A. Effects of chlorophyllide a oxygenase overexpression on light acclimation in Arabidopsis thaliana (2005), Photosynth. Res., 85, 327-340.
[Yamasato 2005] Yamasato, A.; Nagata, N.; Tanaka, R.; Tanaka, A. The N-terminal domain of chlorophyllide a oxygenase confers protein instability in response to chlorophyll B accumulation in Arabidopsis (2005), Plant Cell, 17, 1585-1597.
[Oster 2000] Oster, U.; Tanaka, R.; Tanaka, A.; Rudiger, W. Cloning and functional expression of the gene encoding the key enzyme for chlorophyll b biosynthesis (CAO) from Arabidopsis thaliana (2000), Plant J., 21, 305-310.
[Tanaka 2001] Tanaka, R.; Koshino, Y.; Sawa, S.; Ishiguro, S.; Okada, K.; Tanaka, A. Overexpression of chlorophyllide a oxygenase (CAO) enlarges the antenna size of photosystem II in Arabidopsis thaliana (2001), Plant J., 26, 365-373.
[Masuda 2003] Masuda, T.; Tanaka, A.; Melis, A. Chlorophyll antenna size adjustments by irradiance in Dunaliella salina involve coordinate regulation of chlorophyll a oxygenase (CAO) and Lhcb gene expression (2003), Plant Mol. Biol., 51, 757-771.
[Lee 2005] Lee, S.; Kim, J.H.; Yoo, E.S.; Lee, C.H.; Hirochika, H.; An, G. Differential regulation of chlorophyll a oxygenase genes in rice (2005), Plant Mol. Biol., 57, 805-818.
[Nagata 2004] Nagata, N.; Satoh, S.; Tanaka, R.; Tanaka, A. Domain structures of chlorophyllide a oxygenase of green plants and Prochlorothrix hollandica in relation to catalytic functions (2004), Planta, 218, 1019-1025.
[Reinbothe 2006] Reinbothe, C.; Bartsch, S.; Eggink, L.L.; Hoober, J.K.; Brusslan, J.; Andrade-Paz, R.; Monnet, J.; Reinbothe, S. A role for chlorophyllide a oxygenase in the regulated import and stabilization of light-harvesting chlorophyll a/b proteins (2006), Proc. Natl. Acad. Sci. USA, 103, 4777-4782.
[Tanaka 1998] Tanaka, A.; Ito, H.; Tanaka, R.; Tanaka, N.K.; Yoshida, K.; Okada, K. Chlorophyll a oxygenase (CAO) is involved in chlorophyll b formation from chlorophyll a (1998), Proc. Natl. Acad. Sci. USA, 95, 12719-12723.
[Espineda 1999] Espineda, C.E.; Linford, A.S.; Devine, D.; Brusslan, J.A. The AtCAO gene, encoding chlorophyll a oxygenase, is required for chlorophyll b synthesis in Arabidopsis thaliana (1999), Proc. Natl. Acad. Sci. USA, 96, 10507-10511.
[Satoh 2006] Satoh, S.; Tanaka, A. Identification of chlorophyllide a oxygenase in the prochlorococcus genome by a comparative genomic approach (2006), Plant Cell Physiol., 47, 1622-1629.
[Nakagawara 2007] Nakagawara, E.; Sakuraba, Y.; Yamasato, A.; Tanaka, R.; Tanaka, A. Clp protease controls chlorophyll b synthesis by regulating the level of chlorophyllide a oxygenase (2007), Plant J., 49, 800-809.
[Yamasato 2008] Yamasato, A.; Tanaka, R.; Tanaka, A. Loss of the N-terminal domain of chlorophyllide a oxygenase induces photodamage during greening of Arabidopsis seedlings (2008), BMC Plant Biol., 8, 64.
[Sakuraba 2007] Sakuraba, Y.; Yamasato, A.; Tanaka, R.; Tanaka, A. Functional analysis of N-terminal domains of Arabidopsis chlorophyllide a oxygenase (2007), Plant Physiol. Biochem., 45, 740-749.
[Philippar 2007] Philippar, K.; Geis, T.; Ilkavets, I.; Oster, U.; Schwenkert, S.; Meurer, J.; Soll, J. Chloroplast biogenesis: the use of mutants to study the etioplast-chloroplast transition (2007), Proc. Natl. Acad. Sci. USA, 104, 678-683.
[Sakuraba 2009] Sakuraba, Y.; Tanaka, R.; Yamasato, A.; Tanaka, A. Determination of a chloroplast degron in the regulatory domain of chlorophyllide a oxygenase (2009), J. Biol. Chem., 284, 36689-36699.
[Munne-Bosch 2009] Munne-Bosch, S.; Falara, V.; Pateraki, I.; Lopez-Carbonell, M.; Cela, J.; Kanellis, A.K. Physiological and molecular responses of the isoprenoid biosynthetic pathway in a drought-resistant Mediterranean shrub, Cistus creticus exposed to water deficit (2009), J. Plant Physiol., 166, 136-145.
[Kanematsu 2008] Kanematsu, S.; Sakuraba, Y.; Tanaka, A.; Tanaka, R. Characterization of Arabidopsis mutants defective in the regulation of chlorophyllide a oxygenase (2008), Photochem. Photobiol. Sci., 7, 1196-1205.
[Tsuchiya 2012a] Tsuchiya, T.; Akimoto, S.; Mizoguchi, T.; Watabe, K.; Kindo, H.; Tomo, T.; Tamiaki, H.; Mimuro, M. Artificially produced [7-formyl]-chlorophyll d functions as an antenna pigment in the photosystem II isolated from the chlorophyllide a oxygenase-expressing Acaryochloris marina (2012), Biochim. Biophys. Acta, 1817, 1285-1291.
[Kunugi 2013] Kunugi, M.; Takabayashi, A.; Tanaka, A. Evolutionary changes in chlorophyllide a oxygenase (CAO) structure contribute to the acquisition of a new light-harvesting complex in micromonas (2013), J. Biol. Chem., 288, 19330-19341.
[Mueller 2012] Mueller, A.H.; Dockter, C.; Gough, S.P.; Lundqvist, U.; von Wettstein, D.; Hansson, M. Characterization of mutations in barley fch2 encoding chlorophyllide a oxygenase (2012), Plant Cell Physiol., 53, 1232-1246.
[Tsuchiya 2012b] Tsuchiya, T.; Mizoguchi, T.; Akimoto, S.; Tomo, T.; Tamiaki, H.; Mimuro, M. Metabolic engineering of the Chl d-dominated cyanobacterium Acaryochloris marina: production of a novel Chl species by the introduction of the chlorophyllide a oxygenase gene (2012), Plant Cell Physiol., 53, 518-527.
[Biswal 2012] Biswal, A.K.; Pattanayak, G.K.; Pandey, S.S.; Leelavathi, S.; Reddy, V.S.; Govindjee, V.S.; Tripathy, B.C. Light intensity-dependent modulation of chlorophyll b biosynthesis and photosynthesis by overexpression of chlorophyllide a oxygenase in tobacco (2012), Plant Physiol., 159, 433-449.
[Yang 2016] Yang, Y.; Xu, J.; Huang, L.; Leng, Y.; Dai, L.; Rao, Y.; Chen, L.; Wang, Y.; Tu, Z.; Hu, J.; Ren, D.; Zhang, G.; Zhu, L.; Guo, L.; Qian, Q.; Zeng, D. PGL, encoding chlorophyllide a oxygenase 1, impacts leaf senescence and indirectly affects grain yield and quality in rice (2016), J. Exp. Bot., 67, 1297-1310 .
[Reinbothe 2019] Reinbothe, S.; Bartsch, S.; Rossig, C.; Davis, M.Y.; Yuan, S.; Reinbothe, C.; Gray, J. A protochlorophyllide (Pchlide) a oxygenase for plant viability (2019), Front. Plant Sci., 10, 593 .
[Li 2021] Li, Q.; Zhou, S.; Liu, W.; Zhai, Z.; Pan, Y.; Liu, C.; Chern, M.; Wang, H.; Huang, M.; Zhang, Z.; Tang, J.; Du, H. A chlorophyll a oxygenase 1 gene ZmCAO1 contributes to grain yield and waterlogging tolerance in maize (2021), J. Exp. Bot., 72, 3155-3167 .